Reaction: citrate + spermidine + ATP = diphosphate + H(+) + AMP + N(8)-citryl-spermidine
Mass and charge balanced.
Compounds:
- citrate (MNXM1107752; chebi:16947), C6H5O7, charge -3, SMILES O=C([O-])CC(O)(CC(=O)[O-])C(=O)[O-]
- spermidine (MNXM124; chebi:57834), C7H22N3, charge 3, SMILES [NH3+]CCCC[NH2+]CCC[NH3+]
- ATP (MNXM3; chebi:30616), C10H12N5O13P3, charge -4, SMILES NC1=NC=NC2=C1N=CN2[C@@H]1O[C@H](COP(=O)([O-])OP(=O)([O-])OP(=O)([O-])[O-])[C@@H](O)[C@H]1O
- diphosphate (MNXM11; chebi:33019), HO7P2, charge -3, SMILES [H]OP(=O)([O-])OP(=O)([O-])[O-]
- H(+) (MNXM1; mnx:PROTON), H, charge 1, SMILES [H+]
- AMP (MNXM728294; chebi:456215), C10H12N5O7P, charge -2, SMILES NC1=NC=NC2=C1N=CN2[C@@H]1O[C@H](COP(=O)([O-])[O-])[C@@H](O)[C@H]1O
- N(8)-citryl-spermidine (MNXM8916; chebi:149586), C13H25N3O6, charge 0, SMILES [NH3+]CCC[NH2+]CCCCNC(=O)CC(O)(CC(=O)[O-])C(=O)[O-]

The same reaction in each source database:
- KEGG: Spermidine + Citrate + ATP <=> N-Citryl-spermidine + AMP + Diphosphate
- MetaCyc: spermidine + citrate + ATP => H+ + N-citryl-spermidine + AMP + diphosphate
- Rhea: spermidine + citrate + ATP = N(8)-citryl-spermidine + AMP + diphosphate + H(+)
- ModelSEED: ATP + Citrate + Spermidine = PPi + AMP + 2 H+ + N-citryl-spermidine

Names: RXN-10680.c
EC numbers: 6.3.2; 6.3.2.-
Source identifiers: KEGG R12596, MetaCyc RXN-10680, Rhea 63808, ModelSEED rxn21038
MetaNetX MNXR116458
